FMP49 (SGD:S000028746)
GO-CAM causal activity model. Organism: Saccharomyces cerevisiae S288C.

Annotated activities:
- FMP49 has no recorded molecular function [no data found: GO_REF:0000015]
- FMP49 has no recorded biological process [no data found: GO_REF:0000015]
Other statements:
- FMP49 (located in mitochondrion) [high throughput direct assay: PMID 14576278]